Organism: Homo sapiens

Regulation collected from pathway and interaction resources:
- C5 (Complement C5) activates [this gene product] [CellPhoneDB, CellTalkDB, EMBRACE, Fantom5, Guide2Pharma, HPMR, Ramilowski2015, SIGNOR, STRING, Wang, connectomeDB2020, iTALK, scConnect; PMID 11773063, 12899627, 13]
- C3 (Complement C3) acts on [this gene product] [CellPhoneDB, CellTalkDB, EMBRACE, Fantom5, HPRD, ICELLNET, Ramilowski2015, connectomeDB2020, iTALK; PMID 11773063]
- C4A (Complement C4-A) acts on [this gene product] [CellPhoneDB, CellTalkDB, Fantom5, HPRD, Ramilowski2015, connectomeDB2020, iTALK; PMID 11773063]
- C4B+2 (Complement C4-B) acts on [this gene product] [Ramilowski2015; PMID 11773063]
- 49841217 inhibits [this gene product] [SIGNOR; PMID 31734405]
- Binding partners, no direction known: C5AR1 [HINT, HPRD; PMID 11773063, 17322907]

Intercellular roles and location: cell surface, extracellular, intracellular, plasma membrane, plasma membrane transmembrane, receptor, transmembrane

Target: C5AR2
Identifier: Q9P296
Protein name: C5a anaphylatoxin chemotactic receptor 2